A drug

Properties
  Formula: C4H4N2O2
  Exact mass: 113.0306
  Mol weight: 112.09

Efficacy
  Diagnostic aid (breath test)

Name of this drug: Uracil (2-13C) (JAN)
KEGG drug D09776

Cross-references
  PubChem: 124490516
  LigandBox: D09776
